Pathway figure: Insulin/IGF-1 signaling promotes immunosuppression via the STAT3 pathway: impact on the aging process and age-related diseases
Paper: Insulin/IGF-1 signaling promotes immunosuppression via the STAT3 pathway: impact on the aging process and age-related diseases. Antero Salminen, et al. Inflamm Res. 2021;70(10-12):1043-1061. PMC8572812, F1
Possible Homo sapiens genes, matched automatically to the figure's text: PTEN, INSR, PDK1, JAK1, RACK1, MTOR, STAT3
Possible Mus musculus genes, matched automatically to the figure's text: Pten, Insr, ti, Pdk1, Jak1, Rack1, Mtor, Stat3

Caption: The insulin/IGF-1 signaling pathway including the most relevant connections involved in the activation of STAT3 signaling. The pathway can be inhibited by SOCS, sKlotho, PTEN, and SHIP2 factors. STAT3 signaling can be activated by different pathways; (i) JAK/STAT3/RACK1, (ii) AKT/STAT3, (iii) AKT/PKM2/STAT3, and (iv) AKT/mTOR/STAT3 signaling. AKT signaling activates mTOR kinase and NF-κB signaling, whereas, AKT inhibits the function of FOXO factors. mTOR kinase and the transcription factors STAT3 and NF-κB are associated with the aging process. Moreover, AKT stimulates glucose uptake by inducing the expression of AS160 protein. AKT protein kinase B, AS160 Akt substrate of 160 kDa, FOXO Forkhead box O, IGF-1R insulin-like growth factor-1 receptor, IKKα/β inhibitor of nuclear factor κB kinase α/β, InsR insulin receptor, IRS insulin receptor substrate, JAK1 Janus kinase 1, mTOR mechanistic target of rapamycin, NF-κB nuclear factor κB, PDK1 3-phosphoinositide-dependent kinase 1, PI3K phosphoinositide 3-kinase, PKM2 pyruvate kinase isoenzyme M2, PTEN phosphatase and tensin homolog, RACK1 receptor for activated C kinase 1, SHIP2 SH2-domain containing phosphatidylinositol-3-4-5-trisphosphate 5-phosphatase 2, sKlotho soluble Klotho, SOCS suppressor of cytokine signaling, STAT3 signal transducer and activator of transcription 3
